Methanofurans (cpd27506) in ModelSEED biochemistry

formula C24H31N4O8R, charge 0, mass 748.0; SMILES *[NH2+][C@@H](CCC(=O)N[C@@H](CCC(=O)NCCc1ccc(OCc2coc(C[NH3+])c2)cc1)C(=O)[O-])C(=O)[O-]

Synonyms: a methanofuran

MetaCyc Methanofurans

Formed in:
- H+ + H4MPT + Formyl-methanofurans <=> 5-Formyl-H4MPT + Methanofurans (rxn17445, EC 2.3.1.101)
- H2O + Acceptor + Formyl-methanofurans <=> CO2 + 4 H+ + Donor-H2 + Methanofurans (rxn19729, EC 1.2.99.5)
- HTCA + 4-[N-gamma-L-glutamyl-gamma-L-glutamyl-)-p-(beta-aminoethyl)phenoxy-methyl]-2-(aminomethyl)furan <=> H2O + Methanofurans (rxn24634)
- H+ + H4MPT + Formyl-methanofurans <=> Methanofurans (rxn44838, EC 2.3.1.101)
- H2O + Formyl-methanofurans <=> Formate + Methanofurans (rxn45531)
- H2O + Formyl-methanofurans + 2 Oxidized-ferredoxins <=> CO2 + H+ + Methanofurans + 2 Reduced-ferredoxins (rxn46184, EC 1.2.7.12)
Consumed in:
- 5-formyl-H4SPT + Methanofurans <=> H+ + tetrahydrosarcinapterin + Formyl-methanofurans (rxn19735, EC 2.3.1.-)